Laforin (gene EPM2A, UniProt O95278, HMDBP01891, locus 6q24); also called LAFPTPase, Lafora PTPase

Organism: Homo sapiens
Type: enzyme
EC: 3.1.3.-, 3.1.3.16, 3.1.3.48
Location: Cell membrane; Nucleus; Isoform 2:Endoplasmic reticulum
General function: Involved in carbohydrate binding
Specific function: Dual specificity protein phosphatase. May be involved in the control of glycogen metabolism, particularly in monitoring for and preventing the formation of poorly branched glycogen molecules (polyglucosans). Acts as a scaffold protein to facilitate PPP1R3C/PTG ubiquitination by NHLRC1/malin. Forms a complex with NHLRC1/malin and HSP70 and this complex suppresses the cellular toxicity of misfolded proteins by promoting their degradation through the ubiquitin-proteasome system (UPS). Isoform 2, an inactive phosphatase, could function as a dominant-negative regulator for the phosphatase activity of isoform 1.
Domains: DSPc (PF00782), CBM_20 (PF00686)

Reactions:
Protein tyrosine phosphate + Water = protein tyrosine + Phosphate (experimental data)
A phosphoprotein + Water = a protein + Phosphate (experimental data)

Associated metabolites:
Phosphate; Calcium; Water; Glycogen

Gene Ontology:
Biological process: glycogen metabolic process; behavior; nervous system development
Cellular component: cytosol; endoplasmic reticulum; plasma membrane; nucleus; polysome
Function: protein tyrosine/serine/threonine phosphatase activity; protein tyrosine phosphatase activity; phosphoprotein phosphatase activity; carbohydrate binding; hydrolase activity; phosphoric ester hydrolase activity; catalytic activity; phosphatase activity; binding; hydrolase activity, acting on ester bonds
Molecular function: protein tyrosine phosphatase activity; protein tyrosine/serine/threonine phosphatase activity; protein serine/threonine phosphatase activity; starch binding
Process: metabolic process; protein amino acid dephosphorylation; dephosphorylation; phosphate metabolic process; phosphorus metabolic process; primary metabolic process; carbohydrate metabolic process; cellular metabolic process

References:
PMID 14574404, PMID 15489334, PMID 17908927, PMID 9771710, PMID 11001928, PMID 9931343, PMID 11220751, PMID 11883934, PMID 11739371, PMID 12782127, PMID 12915448, PMID 14532330, PMID 14706656, PMID 15930137, PMID 18070875, PMID 19036738, PMID 11175283, PMID 11735300, PMID 12019207, PMID 12560877, PMID 15009235, PMID 14722920, PMID 16021330, PMID 18311786